Organism: Escherichia coli K-12 MG1655

Metabolites
CL(16:0/18:1(9Z)/18:1(9Z)/16:1(9Z)); CL(16:0/18:1(9Z)/18:1(9Z)/17:0cycw7c); CL(16:0/18:1(9Z)/18:1(9Z)/18:1(9Z)); CL(16:0/18:1(9Z)/18:1(9Z)/19:0cycv8c); CL(16:0/18:1(9Z)/19:0cycv8c/16:0); CL(16:0/18:1(9Z)/19:0cycv8c/18:1(9Z)); CL(16:0/18:1(9Z)/19:0cycv8c/19:0cycv8c); CL(16:0/19:0cycv8c/14:0/14:0); CL(16:0/19:0cycv8c/14:0/16:0); CL(16:0/19:0cycv8c/14:0/19:0cycv8c); CL(16:0/19:0cycv8c/16:0/14:0); CL(16:0/19:0cycv8c/16:0/17:0cycw7c); CL(16:0/19:0cycv8c/16:1(9Z)/16:1(9Z)); CL(16:0/19:0cycv8c/16:1(9Z)/19:0cycv8c); CL(16:0/19:0cycv8c/17:0cycw7c/16:0); CL(16:0/19:0cycv8c/17:0cycw7c/17:0cycw7c); CL(16:0/19:0cycv8c/17:0cycw7c/19:0cycv8c); CL(16:0/19:0cycv8c/18:1(9Z)/18:1(9Z)); CL(16:0/19:0cycv8c/18:1(9Z)/19:0cycv8c); CL(16:0/19:0cycv8c/19:0cycv8c/14:0); CL(16:0/19:0cycv8c/19:0cycv8c/16:1(9Z)); CL(16:0/19:0cycv8c/19:0cycv8c/17:0cycw7c); CL(16:0/19:0cycv8c/19:0cycv8c/18:1(9Z)); CL(16:1(9Z)/14:0/14:0/16:1(9Z)); CL(16:1(9Z)/14:0/14:0/18:1(9Z)); CL(16:1(9Z)/14:0/14:0/19:0cycv8c); CL(16:1(9Z)/14:0/16:1(9Z)/14:0); CL(16:1(9Z)/14:0/17:0cycw7c/17:0cycw7c); CL(16:1(9Z)/14:0/18:1(9Z)/14:0); CL(16:1(9Z)/14:0/18:1(9Z)/18:1(9Z)); CL(16:1(9Z)/14:0/19:0cycv8c/14:0); CL(16:1(9Z)/14:0/19:0cycv8c/19:0cycv8c); CL(16:1(9Z)/15:0cyclo/14:0/15:0cyclo); CL(16:1(9Z)/15:0cyclo/14:0/16:1(9Z)); CL(16:1(9Z)/15:0cyclo/15:0cyclo/14:0); CL(16:1(9Z)/15:0cyclo/15:0cyclo/17:0cycw7c); CL(16:1(9Z)/15:0cyclo/15:0cyclo/18:1(9Z)); CL(16:1(9Z)/15:0cyclo/15:0cyclo/19:0cycv8c); CL(16:1(9Z)/15:0cyclo/16:0/16:1(9Z)); CL(16:1(9Z)/15:0cyclo/16:1(9Z)/14:0); CL(16:1(9Z)/15:0cyclo/16:1(9Z)/15:0cyclo); CL(16:1(9Z)/15:0cyclo/16:1(9Z)/16:0); CL(16:1(9Z)/15:0cyclo/16:1(9Z)/16:1(9Z)); CL(16:1(9Z)/15:0cyclo/16:1(9Z)/17:0cycw7c); CL(16:1(9Z)/15:0cyclo/16:1(9Z)/18:1(9Z)); CL(16:1(9Z)/15:0cyclo/16:1(9Z)/19:0cycv8c); CL(16:1(9Z)/15:0cyclo/17:0cycw7c/15:0cyclo); CL(16:1(9Z)/15:0cyclo/17:0cycw7c/16:1(9Z)); CL(16:1(9Z)/15:0cyclo/17:0cycw7c/17:0cycw7c); CL(16:1(9Z)/15:0cyclo/18:1(9Z)/15:0cyclo); CL(16:1(9Z)/15:0cyclo/18:1(9Z)/16:1(9Z)); CL(16:1(9Z)/15:0cyclo/18:1(9Z)/18:1(9Z)); CL(16:1(9Z)/15:0cyclo/19:0cycv8c/15:0cyclo); CL(16:1(9Z)/15:0cyclo/19:0cycv8c/16:1(9Z)); CL(16:1(9Z)/15:0cyclo/19:0cycv8c/19:0cycv8c); CL(16:1(9Z)/16:0/14:0/14:0); CL(16:1(9Z)/16:0/14:0/16:0); CL(16:1(9Z)/16:0/14:0/16:1(9Z)); CL(16:1(9Z)/16:0/16:0/14:0); CL(16:1(9Z)/16:0/16:0/17:0cycw7c); CL(16:1(9Z)/16:0/16:0/18:1(9Z)); CL(16:1(9Z)/16:0/16:0/19:0cycv8c); CL(16:1(9Z)/16:0/16:1(9Z)/14:0); CL(16:1(9Z)/16:0/16:1(9Z)/16:0); CL(16:1(9Z)/16:0/16:1(9Z)/16:1(9Z)); CL(16:1(9Z)/16:0/16:1(9Z)/17:0cycw7c); CL(16:1(9Z)/16:0/16:1(9Z)/18:1(9Z)); CL(16:1(9Z)/16:0/16:1(9Z)/19:0cycv8c); CL(16:1(9Z)/16:0/17:0cycw7c/16:0); CL(16:1(9Z)/16:0/17:0cycw7c/16:1(9Z)); CL(16:1(9Z)/16:0/17:0cycw7c/17:0cycw7c); CL(16:1(9Z)/16:0/18:1(9Z)/16:0); CL(16:1(9Z)/16:0/18:1(9Z)/16:1(9Z)); CL(16:1(9Z)/16:0/18:1(9Z)/18:1(9Z)); CL(16:1(9Z)/16:0/19:0cycv8c/16:0); CL(16:1(9Z)/16:0/19:0cycv8c/16:1(9Z)); CL(16:1(9Z)/16:0/19:0cycv8c/19:0cycv8c); CL(16:1(9Z)/16:1(9Z)/14:0/14:0); CL(16:1(9Z)/16:1(9Z)/14:0/15:0cyclo); CL(16:1(9Z)/16:1(9Z)/14:0/16:0); CL(16:1(9Z)/16:1(9Z)/14:0/16:1(9Z)); CL(16:1(9Z)/16:1(9Z)/14:0/17:0cycw7c); CL(16:1(9Z)/16:1(9Z)/14:0/18:1(9Z)); CL(16:1(9Z)/16:1(9Z)/14:0/19:0cycv8c); CL(16:1(9Z)/16:1(9Z)/16:1(9Z)/14:0); CL(16:1(9Z)/16:1(9Z)/16:1(9Z)/17:0cycw7c); CL(16:1(9Z)/16:1(9Z)/16:1(9Z)/18:1(9Z)); CL(16:1(9Z)/16:1(9Z)/16:1(9Z)/19:0cycv8c); CL(16:1(9Z)/16:1(9Z)/17:0cycw7c/14:0); CL(16:1(9Z)/16:1(9Z)/17:0cycw7c/15:0cyclo); CL(16:1(9Z)/16:1(9Z)/17:0cycw7c/16:0); CL(16:1(9Z)/16:1(9Z)/17:0cycw7c/16:1(9Z)); CL(16:1(9Z)/16:1(9Z)/17:0cycw7c/17:0cycw7c); CL(16:1(9Z)/16:1(9Z)/17:0cycw7c/18:1(9Z)); CL(16:1(9Z)/16:1(9Z)/17:0cycw7c/19:0cycv8c); CL(16:1(9Z)/16:1(9Z)/18:1(9Z)/14:0); CL(16:1(9Z)/16:1(9Z)/18:1(9Z)/15:0cyclo); CL(16:1(9Z)/16:1(9Z)/18:1(9Z)/16:0); CL(16:1(9Z)/16:1(9Z)/18:1(9Z)/16:1(9Z)); CL(16:1(9Z)/16:1(9Z)/18:1(9Z)/17:0cycw7c); CL(16:1(9Z)/16:1(9Z)/18:1(9Z)/18:1(9Z)); CL(16:1(9Z)/16:1(9Z)/18:1(9Z)/19:0cycv8c); CL(16:1(9Z)/16:1(9Z)/19:0cycv8c/14:0); CL(16:1(9Z)/16:1(9Z)/19:0cycv8c/15:0cyclo); CL(16:1(9Z)/16:1(9Z)/19:0cycv8c/16:0); CL(16:1(9Z)/16:1(9Z)/19:0cycv8c/16:1(9Z)); CL(16:1(9Z)/16:1(9Z)/19:0cycv8c/17:0cycw7c); CL(16:1(9Z)/16:1(9Z)/19:0cycv8c/18:1(9Z)); CL(16:1(9Z)/16:1(9Z)/19:0cycv8c/19:0cycv8c); CL(16:1(9Z)/17:0cycw7c/14:0/16:1(9Z)); CL(16:1(9Z)/17:0cycw7c/14:0/17:0cycw7c); CL(16:1(9Z)/17:0cycw7c/16:1(9Z)/14:0); CL(16:1(9Z)/17:0cycw7c/16:1(9Z)/17:0cycw7c); CL(16:1(9Z)/17:0cycw7c/17:0cycw7c/14:0); CL(16:1(9Z)/17:0cycw7c/17:0cycw7c/16:1(9Z)); CL(16:1(9Z)/17:0cycw7c/17:0cycw7c/17:0cycw7c); CL(16:1(9Z)/17:0cycw7c/17:0cycw7c/18:1(9Z)); CL(16:1(9Z)/17:0cycw7c/17:0cycw7c/19:0cycv8c); CL(16:1(9Z)/17:0cycw7c/18:1(9Z)/17:0cycw7c); CL(16:1(9Z)/17:0cycw7c/18:1(9Z)/18:1(9Z)); CL(16:1(9Z)/17:0cycw7c/19:0cycv8c/17:0cycw7c); CL(16:1(9Z)/17:0cycw7c/19:0cycv8c/19:0cycv8c); CL(16:1(9Z)/18:1(9Z)/14:0/14:0); CL(16:1(9Z)/18:1(9Z)/14:0/16:1(9Z)); CL(16:1(9Z)/18:1(9Z)/14:0/18:1(9Z)); CL(16:1(9Z)/18:1(9Z)/16:1(9Z)/14:0); CL(16:1(9Z)/18:1(9Z)/16:1(9Z)/17:0cycw7c); CL(16:1(9Z)/18:1(9Z)/16:1(9Z)/18:1(9Z)); CL(16:1(9Z)/18:1(9Z)/16:1(9Z)/19:0cycv8c); CL(16:1(9Z)/18:1(9Z)/17:0cycw7c/16:1(9Z)); CL(16:1(9Z)/18:1(9Z)/17:0cycw7c/17:0cycw7c); CL(16:1(9Z)/18:1(9Z)/17:0cycw7c/18:1(9Z)); CL(16:1(9Z)/18:1(9Z)/18:1(9Z)/14:0); CL(16:1(9Z)/18:1(9Z)/18:1(9Z)/16:1(9Z)); CL(16:1(9Z)/18:1(9Z)/18:1(9Z)/17:0cycw7c); CL(16:1(9Z)/18:1(9Z)/18:1(9Z)/18:1(9Z)); CL(16:1(9Z)/18:1(9Z)/18:1(9Z)/19:0cycv8c); CL(16:1(9Z)/18:1(9Z)/19:0cycv8c/16:1(9Z)); CL(16:1(9Z)/18:1(9Z)/19:0cycv8c/18:1(9Z)); CL(16:1(9Z)/18:1(9Z)/19:0cycv8c/19:0cycv8c); CL(16:1(9Z)/19:0cycv8c/14:0/14:0); CL(16:1(9Z)/19:0cycv8c/14:0/16:1(9Z)); CL(16:1(9Z)/19:0cycv8c/14:0/19:0cycv8c); CL(16:1(9Z)/19:0cycv8c/16:1(9Z)/14:0); CL(16:1(9Z)/19:0cycv8c/16:1(9Z)/17:0cycw7c); CL(16:1(9Z)/19:0cycv8c/16:1(9Z)/19:0cycv8c); CL(16:1(9Z)/19:0cycv8c/17:0cycw7c/16:1(9Z)); CL(16:1(9Z)/19:0cycv8c/17:0cycw7c/17:0cycw7c); CL(16:1(9Z)/19:0cycv8c/17:0cycw7c/19:0cycv8c); CL(16:1(9Z)/19:0cycv8c/18:1(9Z)/18:1(9Z)); CL(16:1(9Z)/19:0cycv8c/18:1(9Z)/19:0cycv8c); CL(16:1(9Z)/19:0cycv8c/19:0cycv8c/14:0); CL(16:1(9Z)/19:0cycv8c/19:0cycv8c/16:1(9Z)); CL(16:1(9Z)/19:0cycv8c/19:0cycv8c/17:0cycw7c); CL(16:1(9Z)/19:0cycv8c/19:0cycv8c/18:1(9Z)); CL(17:0cycw7c/15:0cyclo/14:0/14:0); CL(17:0cycw7c/15:0cyclo/14:0/17:0cycw7c); CL(17:0cycw7c/15:0cyclo/16:0/17:0cycw7c); CL(17:0cycw7c/15:0cyclo/16:1(9Z)/17:0cycw7c); CL(17:0cycw7c/15:0cyclo/17:0cycw7c/14:0); CL(17:0cycw7c/15:0cyclo/17:0cycw7c/15:0cyclo); CL(17:0cycw7c/15:0cyclo/17:0cycw7c/16:0); CL(17:0cycw7c/15:0cyclo/17:0cycw7c/16:1(9Z)); CL(17:0cycw7c/15:0cyclo/17:0cycw7c/17:0cycw7c); CL(17:0cycw7c/15:0cyclo/17:0cycw7c/18:1(9Z)); CL(17:0cycw7c/15:0cyclo/17:0cycw7c/19:0cycv8c); CL(17:0cycw7c/15:0cyclo/18:1(9Z)/17:0cycw7c); CL(17:0cycw7c/15:0cyclo/19:0cycv8c/17:0cycw7c); CL(17:0cycw7c/16:0/14:0/16:0); CL(17:0cycw7c/16:0/14:0/17:0cycw7c); CL(17:0cycw7c/16:0/16:0/14:0); CL(17:0cycw7c/16:0/16:0/17:0cycw7c); CL(17:0cycw7c/16:0/16:1(9Z)/17:0cycw7c); CL(17:0cycw7c/16:0/17:0cycw7c/14:0); CL(17:0cycw7c/16:0/17:0cycw7c/16:0); CL(17:0cycw7c/16:0/17:0cycw7c/16:1(9Z)); CL(17:0cycw7c/16:0/17:0cycw7c/17:0cycw7c); CL(17:0cycw7c/16:0/17:0cycw7c/18:1(9Z)); CL(17:0cycw7c/16:0/17:0cycw7c/19:0cycv8c); CL(17:0cycw7c/16:0/18:1(9Z)/17:0cycw7c); CL(17:0cycw7c/16:0/19:0cycv8c/17:0cycw7c); CL(17:0cycw7c/16:1(9Z)/14:0/16:1(9Z)); CL(17:0cycw7c/16:1(9Z)/14:0/17:0cycw7c); CL(17:0cycw7c/16:1(9Z)/16:1(9Z)/14:0); CL(17:0cycw7c/16:1(9Z)/17:0cycw7c/14:0); CL(17:0cycw7c/16:1(9Z)/17:0cycw7c/16:1(9Z)); CL(17:0cycw7c/16:1(9Z)/17:0cycw7c/17:0cycw7c); CL(17:0cycw7c/16:1(9Z)/17:0cycw7c/18:1(9Z)); CL(17:0cycw7c/16:1(9Z)/17:0cycw7c/19:0cycv8c); CL(17:0cycw7c/16:1(9Z)/18:1(9Z)/17:0cycw7c); CL(17:0cycw7c/16:1(9Z)/19:0cycv8c/17:0cycw7c); CL(17:0cycw7c/17:0cycw7c/14:0/15:0cyclo); CL(17:0cycw7c/17:0cycw7c/14:0/16:0); CL(17:0cycw7c/17:0cycw7c/14:0/16:1(9Z)); CL(17:0cycw7c/17:0cycw7c/14:0/17:0cycw7c); CL(17:0cycw7c/17:0cycw7c/14:0/18:1(9Z)); CL(17:0cycw7c/17:0cycw7c/14:0/19:0cycv8c); CL(17:0cycw7c/17:0cycw7c/17:0cycw7c/14:0); CL(17:0cycw7c/17:0cycw7c/17:0cycw7c/17:0cycw7c); CL(17:0cycw7c/18:1(9Z)/14:0/14:0); CL(17:0cycw7c/18:1(9Z)/14:0/17:0cycw7c); CL(17:0cycw7c/18:1(9Z)/14:0/18:1(9Z)); CL(17:0cycw7c/18:1(9Z)/17:0cycw7c/14:0); CL(17:0cycw7c/18:1(9Z)/17:0cycw7c/17:0cycw7c); CL(17:0cycw7c/18:1(9Z)/17:0cycw7c/18:1(9Z)); CL(17:0cycw7c/18:1(9Z)/17:0cycw7c/19:0cycv8c); CL(17:0cycw7c/18:1(9Z)/18:1(9Z)/14:0); CL(17:0cycw7c/18:1(9Z)/19:0cycv8c/17:0cycw7c); CL(17:0cycw7c/19:0cycv8c/14:0/14:0); CL(17:0cycw7c/19:0cycv8c/14:0/17:0cycw7c); CL(17:0cycw7c/19:0cycv8c/14:0/19:0cycv8c); CL(17:0cycw7c/19:0cycv8c/17:0cycw7c/14:0); CL(17:0cycw7c/19:0cycv8c/17:0cycw7c/19:0cycv8c); CL(17:0cycw7c/19:0cycv8c/19:0cycv8c/14:0); CL(18:1(9Z)/14:0/14:0/14:0); CL(18:1(9Z)/14:0/14:0/17:0cycw7c); CL(18:1(9Z)/14:0/14:0/18:1(9Z)); CL(18:1(9Z)/14:0/14:0/19:0cycv8c); CL(18:1(9Z)/14:0/17:0cycw7c/14:0); CL(18:1(9Z)/14:0/17:0cycw7c/17:0cycw7c); CL(18:1(9Z)/14:0/18:1(9Z)/14:0); CL(18:1(9Z)/14:0/19:0cycv8c/14:0); CL(18:1(9Z)/14:0/19:0cycv8c/19:0cycv8c); CL(18:1(9Z)/15:0cyclo/14:0/15:0cyclo); CL(18:1(9Z)/15:0cyclo/14:0/18:1(9Z)); CL(18:1(9Z)/15:0cyclo/15:0cyclo/14:0); CL(18:1(9Z)/15:0cyclo/15:0cyclo/17:0cycw7c); CL(18:1(9Z)/15:0cyclo/15:0cyclo/19:0cycv8c); CL(18:1(9Z)/15:0cyclo/16:0/18:1(9Z)); CL(18:1(9Z)/15:0cyclo/16:1(9Z)/18:1(9Z)); CL(18:1(9Z)/15:0cyclo/17:0cycw7c/15:0cyclo); CL(18:1(9Z)/15:0cyclo/17:0cycw7c/17:0cycw7c); CL(18:1(9Z)/15:0cyclo/17:0cycw7c/18:1(9Z)); CL(18:1(9Z)/15:0cyclo/18:1(9Z)/14:0); CL(18:1(9Z)/15:0cyclo/18:1(9Z)/15:0cyclo); CL(18:1(9Z)/15:0cyclo/18:1(9Z)/16:0); CL(18:1(9Z)/15:0cyclo/18:1(9Z)/16:1(9Z)); CL(18:1(9Z)/15:0cyclo/18:1(9Z)/17:0cycw7c); CL(18:1(9Z)/15:0cyclo/18:1(9Z)/18:1(9Z)); CL(18:1(9Z)/15:0cyclo/18:1(9Z)/19:0cycv8c); CL(18:1(9Z)/15:0cyclo/19:0cycv8c/15:0cyclo); CL(18:1(9Z)/15:0cyclo/19:0cycv8c/18:1(9Z)); CL(18:1(9Z)/15:0cyclo/19:0cycv8c/19:0cycv8c); CL(18:1(9Z)/16:0/14:0/14:0); CL(18:1(9Z)/16:0/14:0/16:0); CL(18:1(9Z)/16:0/14:0/18:1(9Z)); CL(18:1(9Z)/16:0/16:0/14:0); CL(18:1(9Z)/16:0/16:0/17:0cycw7c); CL(18:1(9Z)/16:0/16:0/19:0cycv8c); CL(18:1(9Z)/16:0/16:1(9Z)/18:1(9Z)); CL(18:1(9Z)/16:0/17:0cycw7c/16:0); CL(18:1(9Z)/16:0/17:0cycw7c/17:0cycw7c); CL(18:1(9Z)/16:0/17:0cycw7c/18:1(9Z)); CL(18:1(9Z)/16:0/18:1(9Z)/14:0); CL(18:1(9Z)/16:0/18:1(9Z)/16:0); CL(18:1(9Z)/16:0/18:1(9Z)/16:1(9Z)); CL(18:1(9Z)/16:0/18:1(9Z)/17:0cycw7c); CL(18:1(9Z)/16:0/18:1(9Z)/18:1(9Z)); CL(18:1(9Z)/16:0/18:1(9Z)/19:0cycv8c); CL(18:1(9Z)/16:0/19:0cycv8c/16:0); CL(18:1(9Z)/16:0/19:0cycv8c/18:1(9Z)); CL(18:1(9Z)/16:0/19:0cycv8c/19:0cycv8c); CL(18:1(9Z)/16:1(9Z)/14:0/14:0); CL(18:1(9Z)/16:1(9Z)/14:0/16:1(9Z)); CL(18:1(9Z)/16:1(9Z)/14:0/18:1(9Z)); CL(18:1(9Z)/16:1(9Z)/16:1(9Z)/14:0); CL(18:1(9Z)/16:1(9Z)/16:1(9Z)/17:0cycw7c); CL(18:1(9Z)/16:1(9Z)/16:1(9Z)/19:0cycv8c); CL(18:1(9Z)/16:1(9Z)/17:0cycw7c/16:1(9Z)); CL(18:1(9Z)/16:1(9Z)/17:0cycw7c/17:0cycw7c); CL(18:1(9Z)/16:1(9Z)/17:0cycw7c/18:1(9Z)); CL(18:1(9Z)/16:1(9Z)/18:1(9Z)/14:0); CL(18:1(9Z)/16:1(9Z)/18:1(9Z)/16:1(9Z)); CL(18:1(9Z)/16:1(9Z)/18:1(9Z)/17:0cycw7c); CL(18:1(9Z)/16:1(9Z)/18:1(9Z)/18:1(9Z)); CL(18:1(9Z)/16:1(9Z)/18:1(9Z)/19:0cycv8c); CL(18:1(9Z)/16:1(9Z)/19:0cycv8c/16:1(9Z)); CL(18:1(9Z)/16:1(9Z)/19:0cycv8c/18:1(9Z)); CL(18:1(9Z)/16:1(9Z)/19:0cycv8c/19:0cycv8c); CL(18:1(9Z)/17:0cycw7c/14:0/14:0); CL(18:1(9Z)/17:0cycw7c/14:0/17:0cycw7c); CL(18:1(9Z)/17:0cycw7c/14:0/18:1(9Z)); CL(18:1(9Z)/17:0cycw7c/17:0cycw7c/14:0); CL(18:1(9Z)/17:0cycw7c/17:0cycw7c/17:0cycw7c); CL(18:1(9Z)/17:0cycw7c/17:0cycw7c/18:1(9Z)); CL(18:1(9Z)/17:0cycw7c/17:0cycw7c/19:0cycv8c); CL(18:1(9Z)/17:0cycw7c/18:1(9Z)/14:0); CL(18:1(9Z)/17:0cycw7c/18:1(9Z)/17:0cycw7c); CL(18:1(9Z)/17:0cycw7c/19:0cycv8c/17:0cycw7c); CL(18:1(9Z)/18:1(9Z)/14:0/14:0); CL(18:1(9Z)/18:1(9Z)/14:0/15:0cyclo); CL(18:1(9Z)/18:1(9Z)/14:0/16:0); CL(18:1(9Z)/18:1(9Z)/14:0/16:1(9Z)); CL(18:1(9Z)/18:1(9Z)/14:0/17:0cycw7c); CL(18:1(9Z)/18:1(9Z)/14:0/18:1(9Z)); CL(18:1(9Z)/18:1(9Z)/14:0/19:0cycv8c); CL(18:1(9Z)/18:1(9Z)/17:0cycw7c/14:0); CL(18:1(9Z)/18:1(9Z)/17:0cycw7c/15:0cyclo); CL(18:1(9Z)/18:1(9Z)/17:0cycw7c/16:0); CL(18:1(9Z)/18:1(9Z)/17:0cycw7c/16:1(9Z)); CL(18:1(9Z)/18:1(9Z)/17:0cycw7c/17:0cycw7c); CL(18:1(9Z)/18:1(9Z)/17:0cycw7c/18:1(9Z)); CL(18:1(9Z)/18:1(9Z)/17:0cycw7c/19:0cycv8c); CL(18:1(9Z)/18:1(9Z)/18:1(9Z)/14:0); CL(18:1(9Z)/18:1(9Z)/18:1(9Z)/17:0cycw7c); CL(18:1(9Z)/18:1(9Z)/18:1(9Z)/18:1(9Z)); CL(18:1(9Z)/18:1(9Z)/19:0cycv8c/14:0); CL(18:1(9Z)/18:1(9Z)/19:0cycv8c/15:0cyclo); CL(18:1(9Z)/18:1(9Z)/19:0cycv8c/16:0)

Pathway: Glycerophospholipid metabolism (ec00564) (part 2 of 2)